Ligand: MPZL3
Organism: Homo sapiens
Protein name: Myelin protein zero-like protein 3

Receptors in cell-cell communication lists:
1. MPZL2 (Myelin protein zero-like protein 2): listed by Cellinker (via LIANA), NicheNet v2
2. KIAA0319L (Dyslexia-associated protein KIAA0319-like protein): listed by NicheNet v2